Pathway: 1,6-anhydro-N-acetylmuramate degradation
Organism: Legionella pneumophila (strain Corby)

Class: Amino-sugar metabolism

Member: Anhydro-N-acetylmuramic acid kinase, gene anmK (LPC_0819), UniProt A5IBP5, EC 2.7.1.170
  1,6-anhydro-N-acetyl-beta-muramate + ATP + H2O = N-acetyl-D-muramate 6-phosphate + ADP + H(+) [RHEA:24952]
  Evidence for the pathway: by sequence model
